APEX2
Organism: Homo sapiens
Identifier: Q9UBZ4
Protein name: DNA-(apurinic or apyrimidinic site) endonuclease 2

Regulation collected from pathway and interaction resources:
- Binding partners, no direction known: CALCOCO2 [HPRD, SPIKE; PMID 16189514, 17145710]; CCDC85B [HPRD, SPIKE; PMID 16189514]; EFEMP2 [HPRD, SPIKE; PMID 16189514, 16713569]; HOOK2 [HPRD, SPIKE; PMID 16189514]; NINL [HPRD, SPIKE; PMID 16189514]; PCNA [ELM, HINT, HPRD, SPIKE; PMID 11376153, 16189514]; TRAF2 [HPRD, SPIKE; PMID 16189514, 16713569]; TRIM37 [HPRD, SPIKE; PMID 16189514, 16713569]

Intercellular roles and location: intracellular